Pathway figure: Growth factor progranulin promotes tumorigenesis of cervical cancer via PI3K/Akt/mTOR signaling pathway
Paper: Growth factor progranulin promotes tumorigenesis of cervical cancer via PI3K/Akt/mTOR signaling pathway. Tingting Feng, et al. Oncotarget. 2016 Sep 6;7(36):58381-58395. PMC5295437, F8
Candidate Homo sapiens genes, from OCR of the figure and alias matching: TSC1, TSC2, RHEB
Candidate Mus musculus genes, from OCR of the figure and alias matching: ras, Tsc1, Tsc2, Rheb

Caption: . A proposed model of PGRN-stimulated mTOR signaling in the tumorigenesis of cervical cancer.
